Reaction: fluoride + 5-Fluoro-1,5-anhydro-D-fructose = 5-Fluoro-alpha-D-glucosyl fluoride
Not balanced or not checked.
Compounds:
- fluoride (MNXM1092965; chebi:17051), F, charge -1, SMILES [F-]
- 5-Fluoro-1,5-anhydro-D-fructose (MNXM164340; sabiorkM:23019)
- 5-Fluoro-alpha-D-glucosyl fluoride (MNXM166541; sabiorkM:23021)

The same reaction in each source database:
- SABIO-RK: 5-Fluoro-alpha-D-glucosyl fluoride = F- + 5-Fluoro-1,5-anhydro-D-fructose

Names: exo-(1->4)-alpha-D-glucan lyase
EC numbers: 4.2.2.13 (exo-(1->4)-alpha-D-glucan lyase)
Source identifiers: SABIO-RK 7916
MetaNetX MNXR133545
